(1E,6E)-1-(4-hydroxyphenyl)-7-phenylhepta-1,6-diene-3,5-dione (cpd23294) in ModelSEED biochemistry

formula C19H16O3, charge 0, mass 292.0; SMILES O=C(/C=C/c1ccccc1)CC(=O)/C=C/c1ccc(O)cc1; InChIKey WMRNQEQFTDTOLL-QHKWOANTSA-N

Synonyms: 1,6-Heptadiene-3,5-dione, 1-(4-hydroxyphenyl)-7-phenyl-, (1E,6E)-; 1E,6E)-1-(4-hydroxyphenyl)-7-phenyl-1,6-heptadiene-3,5-dione

MetaCyc CPD-12207

Formed in:
- H+ + Cinnamoyl-CoA + (4E)-5-(4-hydroxyphenyl)-3-oxopent-4-enoic acid <=> CoA + CO2 + (1E,6E)-1-(4-hydroxyphenyl)-7-phenylhepta-1,6-diene-3,5-dione (rxn21581)
Consumed in:
- (1E,6E)-1-(4-hydroxyphenyl)-7-phenylhepta-1,6-diene-3,5-dione + 2 Donor-H2 <=> H2O + 2 Acceptor + (4E,6E)-1-(4-hydroxyphenyl)-7-phenylhepta-4,6-dien-3-one (rxn21579)